MNXR199327: reaction in the MetaNetX namespace

Reaction: a cobamide + H2O = a cobinamide phosphate + a cobamide lower ligand ribotide
Not balanced or not checked.
Compounds:
- a cobamide (MNXM1136109; metacycM:Cobamides), C48H71CoN11O11P*2, charge 0, SMILES [*][Co-2]1234[*]OP(=O)([O-])O[C@H](C)CNC(=O)CC[C@@]5(C)C6=C(C)C7=[N+]1C(=CC1=[N+]2C(=C(C)C2=[N+]3[C@@](C)([C@@H]([C@@H]5CC(N)=O)N64)[C@@](C)(CC(N)=O)[C@@H]2CCC(N)=O)[C@@](C)(CC(N)=O)[C@@H]1CCC(N)=O)C(C)(C)[C@@H]7CCC(N)=O
- H2O (WATER; mnx:WATER), H2O, charge 0, SMILES [H]O[H]
- a cobinamide phosphate (MNXM1560996; metacycM:CPD-24509), C48H71CoN11O11P*, charge -1, SMILES [*][Co-2]123N4C5=C(C)C6=[N+]1C(=CC1=[N+]2C(=C(C)C2=[N+]3[C@@](C)([C@H]4[C@H](CC(N)=O)[C@@]5(C)CCC(=O)NC[C@@H](C)OP(=O)([O-])[O-])[C@@](C)(CC(N)=O)[C@@H]2CCC(N)=O)[C@@](C)(CC(N)=O)[C@@H]1CCC(N)=O)C(C)(C)[C@@H]6CCC(N)=O
- a cobamide lower ligand ribotide (MNXM1566352; metacycM:Cobamide-Lower-Ligand-Ribotides)
EC numbers: 3.1.3.M12

The same reaction in each source database:
- MetaCyc RXN-22473: a cobamide + H2O => a cobinamide phosphate + a cobamide lower ligand ribotide + H+
